Text mining of the figure suggests these Homo sapiens genes: TGFBR1, TGFB3, ACVR1, SMAD1, TGFB1, TGFB2, SMAD3

Caption: Model of endoglin (ENG)-mediated regulation of prostate cell motility.
Paper: Endoglin inhibits prostate cancer motility via activation of the ALK2-Smad1 pathway. CS Craft, et al. Oncogene. ;26(51):7240-7250. PMC2199239, F7
Pathway figure: Model of endoglin (ENG)-mediated regulation of prostate cell motility
